Pathway figure: Signaling pathways activated by free mtDNA in the pathogenesis of metabolic syndrome
Paper: Mitochondrial Dysfunction Associated with mtDNA in Metabolic Syndrome and Obesity. Natalia Todosenko, et al. Int J Mol Sci. 2023 Aug;24(15). PMC10418437, F1
Possible Homo sapiens genes, matched automatically to the figure's text: TBK1, CGAS, TLR9, MYD88, TAB2, TAB3, NLRP3, TRAF6, IRF7, IRF3, IL1B

Caption: Signaling pathways activated by free mtDNA in the pathogenesis of metabolic syndrome. (1) cGAS- STING signaling pathway; (2) TLR9 signaling pathway; (3) NLRP3 signaling pathway
